Possible Homo sapiens genes, matched automatically to the figure's text: MTRR, FPGS, DHFR

Caption: Inhibition mechanism of MTX in DNA synthesis pathway. MTX: methotrexate; FPGS: folylpolyglutamate synthetase; MTX-PGs: methotrexate polyglutamates; DHFR: dihydrofolate reductase; TS: thymidylate synthase; FH4: tetrahydrofolate; FH2: dihydrofolate; Methylene-THF: 5,10-methylenetetrahydrofolate; Methyl-THF: 5-methyltetrahydrofolate; dUMP: deoxyurindine-5′-monophosphate; dTMP: deoxythymidine-5′-monophosphate; MTRR: methionine synthase reductase; SHMT: serine hydroxymethyltransferase.
Paper: Treatment of Acute Lymphoblastic Leukemia from Traditional Chinese Medicine. Ya-Li Hsiao, et al. Evid Based Complement Alternat Med. 2014;2014:601064. PMC4055129, Figure 1
Pathway figure: Inhibition mechanism of MTX in DNA synthesis pathway
